smim1 (ZFIN:ZDB-GENE-081022-87)
Organism: Danio rerio
Type: Gene Ontology causal activity model

Annotated activities:
- smim1 has no recorded molecular function [no data found: GO_REF:0000015]
- smim1 acts causally upstream of or within nucleate erythrocyte development [mutant phenotype: PMID 23563608]
Other statements:
- smim1 (located in plasma membrane) [sequence similarity: PMID 23563608]